Organisms with evidence: Thermococcus kodakarensis, Saccharomyces cerevisiae, Homo sapiens, Eukaryota, Escherichia coli, Bacillus subtilis, Archaea, Solanum tuberosum, Arabidopsis thaliana
Source: PlantCyc 17.0

Reaction steps:
1. S-adenosyl-L-methionine + H+ => S-adenosyl 3-(methylsulfanyl)propylamine + CO2 (EC 4.1.1.50)
   enzyme: adenosylmethionine decarboxylase [Arabidopsis thaliana], gene not recorded; evidence: PMID 10578049. Note: The Arabidopsis SAMDC gene was expressed in an E. coli heterologous expression system. The purified enzyme was shown to catalyze the conversion of S-adenosyl-L-methionine into S-adenosyl 3-(methylsulfanyl)propylamine. In addition, the enzyme was also shown to catalyze the decarboxylation of L-lysine. The catalytic complex is a α2β2 heterotetramer. Both subunits are encoded by the same gene, which is first translated into a preprotein that is differentially cleaved into subunits α and β. Several mutants were analyzed: the K81A and C83A mutants showed higher specific activities towards lysine, 6- and 2-fold higher than wild type AdoMetDC, respectively. In the case of the K81A mutant, the enzymatic activities towards ornithine and arginine were also increased 2- and 4-fold, respectively. However, the C50A and C230A mutants showed enzymatic activities similar to wild type. The mutation in K81A affected primarily the substrate binding without a significant effect on the catalytic activity.
2. putrescine + S-adenosyl 3-(methylsulfanyl)propylamine <=> H+ + spermidine + S-methyl-5'-thioadenosine (EC 2.5.1.16)
   enzyme: spermidine synthase [Arabidopsis thaliana], encoded by SPDS2 (AT1G70310); evidence: PMID 12220656. Note: The Arabidopsis SPDS2 gene was expressed in two heterologous expression systems: yeast and E. coli. The enzyme was shown to be able to catalyze the formation of spermidine but not spermine.
   enzyme: spermidine synthase [Arabidopsis thaliana], encoded by SPDS1 (AT1G23820); evidence: PMID 12220656. Note: The Arabidopsis SPDS1 gene was expressed in two heterologous expression systems: yeast and E. coli. The enzyme was shown to be able to catalyze the formation of spermidine but not spermine.
   enzyme: spermidine synthase [Arabidopsis thaliana], encoded by SPDS3 (AT5G53120); evidence: PMID 12220656, 11731804. Note: The Arabidopsis SPDS3 gene was expressed in two heterologous expression systems: yeast and E. coli. The enzyme was shown to have potentially both spermidine and spermine synthase activities, however, the authors have not discarded the possibility that the enzyme might have an altogether different activity in vivo as a Phe residue that is invariant in all known spermidine synthases and likely contributes to the formation of a putrescine-binding cavity is substituted by Val236 in SPDS3.

Genes (3): SPDS2, SPDS1, SPDS3

Pathway name: spermidine biosynthesis I

Identifier: BSUBPOLYAMSYN-PWY
Pathway class: Spermidine Biosynthesis
Part of: superpathway of polyamine biosynthesis; L-methionine salvage cycle I (bacteria and plants); superpathway of polyamine biosynthesis II
Linked pathways: putrescine -> putrescine biosynthesis II; spermidine -> spermine biosynthesis
References: PMID 11526206, 9073064, 17097300, 12782327, 12435743, 12220656, 11537482

Summary:
General Information: The polyamines (the most common of which are putrescine, spermidine and spermine) are a group of positively charged organic polycations that are involved in many biological processes, including binding to nucleic acids, stabilizing membranes, and stimulating several enzymes. In plants, polyamines have been involved in senescence and morphogenesis [PMID 11537482]. Their specific molecular functions in vivo are however not yet fully understood. putrescine and spermidine are found in all life forms, and spermine is found mostly in eukaryotes. spermidine is formed by the addition of a propylamine moiety to putrescine, catalyzed by an aminopropyltransferase termed spermidine synthase. The propylamine group is transferred from S-adenosyl 3-(methylthio)propylamine, which is produced by the action of the pyruvoyl-containing enzyme adenosylmethionine decarboxylase. The other product of the aminopropyltransferase reaction is S-methyl-5'-thioadenosine (MTA), which is recycled back to L-methionine.
